A KEGG ortholog group

[Reactions catalysed]
* (2R)-Ethylmalonyl-CoA <=> (2S)-Methylsuccinyl-CoA (R09292)

[Pathways]
* Glyoxylate and dicarboxylate metabolism (map00630)
* Metabolic pathways (map01100)
* Microbial metabolism in diverse environments (map01120)
* Carbon metabolism (map01200)

[Modules]
* Ethylmalonyl pathway (M00373)

[Functional classification]
* Enzymes > 5. Isomerases > 5.4  Intramolecular transferases > 5.4.99  Transferring other groups > 5.4.99.63  this ortholog

Name of this ortholog: ethylmalonyl-CoA mutase
KEGG ortholog K14447
Symbol: ecm
EC: 5.4.99.63

[Cross-references]
* COG: COG1884 COG2185

[References]
* Zarzycki J et al. Mesaconyl-coenzyme A hydratase, a new enzyme of two central carbon metabolic pathways in bacteria. J Bacteriol 190:1366-74 (2008) doi:10.1128/JB.01621-07
* Erb TJ et al. Ethylmalonyl-CoA mutase from Rhodobacter sphaeroides defines a new subclade of coenzyme B12-dependent acyl-CoA mutases. J Biol Chem 283:32283-93 (2008) doi:10.1074/jbc.M805527200
